ABC-type vitamin B12 transporter
Rhea reaction RHEA:17873

Enzyme classification: EC 7.6.2.8, ABC-type vitamin B12 transporter
Equation: an R-cob(III)alamin(out) + ATP + H2O = an R-cob(III)alamin(in) + ADP + phosphate + H(+)
Participants:
- an R-cob(III)alamin [R-cob(III)alamin] (outside): CHEBI:140785; formula C62H88CoN13O14PR, charge 0; SMILES *[Co-3]1234N5C6=C(C)C7=[N+]1C(=CC1=[N+]2C(=C(C)C2=[N+]3[C@@](C)([C@H]5[C@H](CC(N)=O)[C@@]6(C)CCC(=O)NC[C@@H](C)OP(=O)([O-])O[C@H]3[C@@H](O)[C@H](O[C@@H]3CO)n3c[n+]4c4cc(C)c(C)cc43)[C@@](C)(CC(N)=O)[C@@H]2CCC(N)=O)[C@@](C)(CC(N)=O)[C@@H]1CCC(N)=O)C(C)(C)[C@@H]7CCC(N)=O
- ATP [ATP(4−)]: CHEBI:30616; formula C10H12N5O13P3, charge -4; SMILES Nc1ncnc2c1ncn2[C@@H]1O[C@H](COP(=O)([O-])OP(=O)([O-])OP(=O)([O-])[O-])[C@@H](O)[C@H]1O
- H2O [water]: CHEBI:15377; formula H2O, charge 0; SMILES O
- an R-cob(III)alamin [R-cob(III)alamin] (inside): CHEBI:140785; formula C62H88CoN13O14PR, charge 0; SMILES *[Co-3]1234N5C6=C(C)C7=[N+]1C(=CC1=[N+]2C(=C(C)C2=[N+]3[C@@](C)([C@H]5[C@H](CC(N)=O)[C@@]6(C)CCC(=O)NC[C@@H](C)OP(=O)([O-])O[C@H]3[C@@H](O)[C@H](O[C@@H]3CO)n3c[n+]4c4cc(C)c(C)cc43)[C@@](C)(CC(N)=O)[C@@H]2CCC(N)=O)[C@@](C)(CC(N)=O)[C@@H]1CCC(N)=O)C(C)(C)[C@@H]7CCC(N)=O
- ADP [ADP(3−)]: CHEBI:456216; formula C10H12N5O10P2, charge -3; SMILES Nc1ncnc2c1ncn2[C@@H]1O[C@H](COP(=O)([O-])OP(=O)([O-])[O-])[C@@H](O)[C@H]1O
- phosphate [hydrogenphosphate]: CHEBI:43474; formula HO4P, charge -2; SMILES O=P([O-])([O-])O
- H(+) [hydron]: CHEBI:15378; formula H, charge 1; SMILES [H+]
Reaction SMILES (left to right): *[Co-3]1234N5C6=C(C)C7=[N+]1/C(=C\C1=[N+]2/C(=C(/C)C2=[N+]3[C@](C)([C@@](C)(CC(N)=O)[C@@H]2CCC(N)=O)[C@@]5([H])[C@H](CC(N)=O)[C@@]6(C)CCC(=O)NC[C@@H](C)OP(=O)([O-])O[C@H]2[C@@H](O)[C@H](O[C@@H]2CO)N2/C=[N+]/4C3=CC(C)=C(C)C=C32)[C@@](C)(CC(N)=O)[C@@H]1CCC(N)=O)C(C)(C)[C@@H]7CCC(N)=O.NC1=NC=NC2=C1N=CN2[C@@H]1O[C@H](COP(=O)([O-])OP(=O)([O-])OP(=O)([O-])[O-])[C@@H](O)[C@H]1O.[H]O[H]>>*[Co-3]1234N5C6=C(C)C7=[N+]1/C(=C\C1=[N+]2/C(=C(/C)C2=[N+]3[C@](C)([C@@](C)(CC(N)=O)[C@@H]2CCC(N)=O)[C@@]5([H])[C@H](CC(N)=O)[C@@]6(C)CCC(=O)NC[C@@H](C)OP(=O)([O-])O[C@H]2[C@@H](O)[C@H](O[C@@H]2CO)N2/C=[N+]/4C3=CC(C)=C(C)C=C32)[C@@](C)(CC(N)=O)[C@@H]1CCC(N)=O)C(C)(C)[C@@H]7CCC(N)=O.NC1=NC=NC2=C1N=CN2[C@@H]1O[C@H](COP(=O)([O-])OP(=O)([O-])[O-])[C@@H](O)[C@H]1O.O=P([O-])([O-])O.[H+]
Status: approved, transport across a membrane, chemically balanced.
Gene Ontology function: GO:0015420 ABC-type vitamin B12 transporter activity
Cross-references: Reactome R-HSA-3095901.4; Reactome R-HSA-5223313.5; Reactome R-HSA-9759206.2; MetaCyc 3.6.3.33-RXN; EcoCyc ABC-5-RXN

Enzymes curated in Swiss-Prot (54 proteins, 54 organisms):
- Homo sapiens (Human): ABCD4, Lysosomal cobalamin transporter ABCD4 (O14678; physiological direction left-to-right; experimental; PMID:33845046, PMID:28572511, PMID:31467407)
- Citrobacter koseri (strain ATCC BAA-895 / CDC 4225-83 / SGSC4696): btuD, Vitamin B12 import ATP-binding protein BtuD (A8AHA1; by sequence model)
- Escherichia coli (strain 55989 / EAEC): btuD, Vitamin B12 import ATP-binding protein BtuD (B7L6I2; by sequence model)
- Escherichia coli (strain ATCC 8739 / DSM 1576 / NBRC 3972 / NCIMB 8545 / WDCM 00012 / Crooks): btuD, Vitamin B12 import ATP-binding protein BtuD (B1IPL8; by sequence model)
- Escherichia coli (strain K12 / DH10B): btuD, Vitamin B12 import ATP-binding protein BtuD (B1XG16; by sequence model)
- Escherichia coli (strain K12 / MC4100 / BW2952): btuD, Vitamin B12 import ATP-binding protein BtuD (C4ZYH1; by sequence model)
- Escherichia coli (strain K12): btuD, Vitamin B12 import ATP-binding protein BtuD (P06611; by sequence model)
- Escherichia coli (strain SE11): btuD, Vitamin B12 import ATP-binding protein BtuD (B6I8R4; by sequence model)
- Escherichia coli (strain SMS-3-5 / SECEC): btuD, Vitamin B12 import ATP-binding protein BtuD (B1LE21; by sequence model)
- Escherichia coli (strain UTI89 / UPEC): btuD, Vitamin B12 import ATP-binding protein BtuD (Q1RB86; by sequence model)
- Escherichia coli O127:H6 (strain E2348/69 / EPEC): btuD, Vitamin B12 import ATP-binding protein BtuD (B7US48; by sequence model)
- Escherichia coli O139:H28 (strain E24377A / ETEC): btuD, Vitamin B12 import ATP-binding protein BtuD (A7ZMH7; by sequence model)
- Escherichia coli O157:H7: btuD, Vitamin B12 import ATP-binding protein BtuD (Q8X5W0; by sequence model)
- Escherichia coli O157:H7 (strain EC4115 / EHEC): btuD, Vitamin B12 import ATP-binding protein BtuD (B5YPZ7; by sequence model)
- Escherichia coli O17:K52:H18 (strain UMN026 / ExPEC): btuD, Vitamin B12 import ATP-binding protein BtuD (B7N547; by sequence model)
- Escherichia coli O1:K1 / APEC: btuD, Vitamin B12 import ATP-binding protein BtuD (A1ABP5; by sequence model)
- Escherichia coli O45:K1 (strain S88 / ExPEC): btuD, Vitamin B12 import ATP-binding protein BtuD (B7MAS0; by sequence model)
- Escherichia coli O6:H1 (strain CFT073 / ATCC 700928 / UPEC): btuD, Vitamin B12 import ATP-binding protein BtuD (Q8FH28; by sequence model)
- Escherichia coli O6:K15:H31 (strain 536 / UPEC): btuD, Vitamin B12 import ATP-binding protein BtuD (Q0THB9; by sequence model)
- Escherichia coli O7:K1 (strain IAI39 / ExPEC): btuD, Vitamin B12 import ATP-binding protein BtuD (B7NTS2; by sequence model)
- Escherichia coli O8 (strain IAI1): btuD, Vitamin B12 import ATP-binding protein BtuD (B7M1B8; by sequence model)
- Escherichia coli O81 (strain ED1a): btuD, Vitamin B12 import ATP-binding protein BtuD (B7MV91; by sequence model)
- Escherichia coli O9:H4 (strain HS): btuD, Vitamin B12 import ATP-binding protein BtuD (A8A0Q1; by sequence model)
- Halobacterium salinarum (strain ATCC 29341 / DSM 671 / R1): btuD, Cobalamin import ATP-binding protein BtuD (B0R5G4)
- Halobacterium salinarum (strain ATCC 700922 / JCM 11081 / NRC-1) (Halobacterium halobium): btuD, Cobalamin import ATP-binding protein BtuD (Q9HQ18)
- Mus musculus (Mouse): Abcd4, Lysosomal cobalamin transporter ABCD4 (O89016; physiological direction left-to-right; by similarity)
- Pectobacterium atrosepticum (strain SCRI 1043 / ATCC BAA-672) (Erwinia carotovora subsp. atroseptica): btuD, Vitamin B12 import ATP-binding protein BtuD (Q6D654; by sequence model)
- Photobacterium profundum (strain SS9): btuD, Vitamin B12 import ATP-binding protein BtuD (Q6LQ77; by sequence model)
- Photorhabdus laumondii subsp. laumondii (strain DSM 15139 / CIP 105565 / TT01) (Photorhabdus luminescens subsp. laumondii): btuD, Vitamin B12 import ATP-binding protein BtuD (Q7N3Q4; by sequence model)
- Salmonella choleraesuis (strain SC-B67): btuD, Vitamin B12 import ATP-binding protein BtuD (Q57PU4; by sequence model)
- Salmonella dublin (strain CT_02021853): btuD, Vitamin B12 import ATP-binding protein BtuD (B5FJ99; by sequence model)
- Salmonella enteritidis PT4 (strain P125109): btuD, Vitamin B12 import ATP-binding protein BtuD (B5QVV9; by sequence model)
- Salmonella heidelberg (strain SL476): btuD, Vitamin B12 import ATP-binding protein BtuD (B4TGI0; by sequence model)
- Salmonella paratyphi A (strain AKU_12601): btuD, Vitamin B12 import ATP-binding protein BtuD (B5BA33; by sequence model)
- Salmonella paratyphi A (strain ATCC 9150 / SARB42): btuD, Vitamin B12 import ATP-binding protein BtuD (Q5PH81; by sequence model)
- Salmonella typhi: btuD, Vitamin B12 import ATP-binding protein BtuD (P63352; by sequence model)
- Salmonella typhimurium (strain LT2 / SGSC1412 / ATCC 700720): btuD, Vitamin B12 import ATP-binding protein BtuD (P63351; by sequence model)
- Shigella boydii serotype 18 (strain CDC 3083-94 / BS512): btuD, Vitamin B12 import ATP-binding protein BtuD (B2U358; by sequence model)
- Shigella boydii serotype 4 (strain Sb227): btuD, Vitamin B12 import ATP-binding protein BtuD (Q321G6; by sequence model)
- Shigella dysenteriae serotype 1 (strain Sd197): btuD, Vitamin B12 import ATP-binding protein BtuD (Q32FJ0; by sequence model)
- Shigella flexneri: btuD, Vitamin B12 import ATP-binding protein BtuD (Q7C1M3; by sequence model)
- Shigella flexneri serotype 5b (strain 8401): btuD, Vitamin B12 import ATP-binding protein BtuD (Q0T4R9; by sequence model)
- Shigella sonnei (strain Ss046): btuD, Vitamin B12 import ATP-binding protein BtuD (Q3Z257; by sequence model)
- Vibrio atlanticus (strain LGP32) (Vibrio splendidus (strain Mel32)): btuD, Vitamin B12 import ATP-binding protein BtuD (B7VPD0; by sequence model)
- Vibrio campbellii (strain ATCC BAA-1116): btuD, Vitamin B12 import ATP-binding protein BtuD (A7MVV6; by sequence model)
- Vibrio cholerae serotype O1 (strain ATCC 39315 / El Tor Inaba N16961): btuD, Vitamin B12 import ATP-binding protein BtuD (Q9KSL1; by sequence model)
- Vibrio cholerae serotype O1 (strain ATCC 39541 / Classical Ogawa 395 / O395): btuD, Vitamin B12 import ATP-binding protein BtuD (A5F1V0; by sequence model)
- Vibrio cholerae serotype O1 (strain M66-2): btuD, Vitamin B12 import ATP-binding protein BtuD (C3LLU1; by sequence model)
- Vibrio parahaemolyticus serotype O3:K6 (strain RIMD 2210633): btuD, Vitamin B12 import ATP-binding protein BtuD (Q87Q38; by sequence model)
- Vibrio vulnificus (strain CMCP6): btuD, Vitamin B12 import ATP-binding protein BtuD (Q8D928; by sequence model)
- Vibrio vulnificus (strain YJ016): btuD, Vitamin B12 import ATP-binding protein BtuD (Q7MLE6; by sequence model)
- Yersinia enterocolitica serotype O:8 / biotype 1B (strain NCTC 13174 / 8081): btuD, Vitamin B12 import ATP-binding protein BtuD (A1JPQ1; by sequence model)
- Yersinia pestis: btuD, Vitamin B12 import ATP-binding protein BtuD (Q8ZDX6; by sequence model)
- Yersinia pseudotuberculosis serotype I (strain IP32953): btuD, Vitamin B12 import ATP-binding protein BtuD (Q66A01; by sequence model)

Literature: PMID:3528128, PMID:3528129
